ADAM17: innate immunity interactions
Curated in InnateDB. Organism: Homo sapiens.

ADAM17 interacts with IL1R2 (physical association). pull down, epithelial cell, embryonic kidney cell line, PMID 24790088
ADAM17 interacts with IL6R (physical association). pull down, epithelial cell, embryonic kidney cell line, PMID 24790088
Complex of 3 interactors (physical association). anti bait coimmunoprecipitation, PMID 12058067
MAPK1 interacts with ADAM17 (physical association). anti bait coimmunoprecipitation, PMID 12058067; affinity chromatography technology, PMID 12058067
MAPK1 physically interacts with ADAM17 (physical interaction). coimmunoprecipitation, PMID 12058067; pull down, PMID 12058067; enzymatic study, PMID 12058067
MAPK3 physically interacts with ADAM17 (physical interaction). coimmunoprecipitation, PMID 12058067
SP1 interacts with ADAM17 (physical association; ADAM17 dna). chromatin immunoprecipitation assay, epithelial cell, embryonic kidney cell line, PMID 28219935